Single-Cell Metabolomics in Hematopoiesis and Hematological Malignancies
Single-Cell Metabolomics in Hematopoiesis and Hematological Malignancies. Fengli Zuo, et al. Front Oncol. 2022;12:931393. PMC9326066, F2

Metabolic alterations in hematological malignancies. Metabolic alterations in hematological malignancies are mainly reflected in the increase in glucose and glutamine uptake and fatty acid metabolism to promote the rapid synthesis of nucleotides, proteins, and lipids. Different metabolic pathways are marked with distinct colors. Unique metabolic characteristics exhibited in one or a few types of hematological malignancies are labeled. Some special enzymes or reaction processes in the metabolic process, which can be used as potential therapeutic targets, are marked with an asterisk. The yellow capsules represent the drugs in clinical trials, whereas the green capsules represent FDA-approved drugs targeting the metabolic process of hematological malignancies. The dashed line with arrow represents anabolism. GLUT, glucose transporter; HK2, hexokinase2; G6P, glucose-6-phosphate; G6PD, Glucose-6-phosphate dehydrogenase; R5P, ribose-5-phosphate; PPP, pentose phosphate pathway; NADPH, nicotinamide adenine dinucleotide phosphate; F1,6BP, fructose-1,6-biphosphate; GA3P, glyceraldehyde 3-phosphate; DHAP, dihydroxyacetone phosphate; F1P, fructose-1-phosphate; PEP, phosphoenolpyruvate; PKM2, pyruvate kinase M2; FA, fatty acid; FATP, fatty acid transport protein; OAA, oxaloacetate; α-KG, α-ketoglutarate; Asp, Asparagine; Asn, asparagine; ASNS, asparagine synthetase, ASS1, arginine succinate synthase-1; Arg, arginine; CAT, cationic amino acid transporters; BCAA, branched-chain amino acid; BCKA, branched-chain Keto acid; IDH, isocitrate dehydrogenases; 2HG, 2-hydroxyglutarate; Glu, Glutamate; Gln, glutamine; GLS, glutaminase; Try, tryptophan; Kyn, kynurenine; IDO, indoleamine 2,3-dioxygenase, LPL, lipoprotein lipase; MCT, monocarboxylate transporter; LDHA, lactate dehydrogenase A; FAO, fatty acid oxidation; FAS, fatty acid synthesis; TCA, tricarboxylic acid cycle.

Text mining of the figure suggests these Homo sapiens genes: ASNS, HK2, LDHA, G6PD, CAT, ASS1, CD36, FAS, IDH1, IDH2, LPL, SLC1A5, GLS
